AMP biosynthesis via de novo pathway in Synechococcus sp. (strain WH7803)

Class: Purine metabolism

Sub-pathway: AMP from IMP
Step 1 of 2: Adenylosuccinate synthetase, gene purA (SynWH7803_0620), UniProt A5GJD1, EC 6.3.4.4
  IMP + L-aspartate + GTP = N(6)-(1,2-dicarboxyethyl)-AMP + GDP + phosphate + 2 H(+) [RHEA:15753]
  Cofactors: Mg(2+)
  Location: Cytoplasm
  Evidence for the pathway: by sequence model
